Automatic matches of the figure's words to Homo sapiens gene names (unchecked): ATM, ATR, BAX

Caption: The network of cell apoptosis regulation induced by DNA damage []. The signals will be transmitted from the upstream signaling proteins to the transcription factors (e.g.,p53 and E2F1), then the transcription factors will regulate the transcription of apoptosis regulators (e.g., Bax, Bcl-2, Apaf-1 and Caspases). Rectangle, diamond and ellipse nodes represent signaling proteins, transcription factors and regulated genes, respectively. Each activation interaction is denoted as a green edge with an arrow head and each inhibition interaction is represented by a red edge with a flat-head. The solid and dash lines represent signal transduction and transcription regulation, respectively
Paper: Sig2GRN: a software tool linking signaling pathway with gene regulatory network for dynamic simulation. Fan Zhang, et al. BMC Syst Biol. 2016;10(Suppl 4):123. PMC5259907, F2
Pathway figure: The network of cell apoptosis regulation induced by DNA damage
